# EXOC1
Organism: Homo sapiens
Identifier: Q9NV70
Protein name: Exocyst complex component 1

Regulation collected from pathway and interaction resources:
- AR (Androgen receptor) regulates transcription of EXOC1 [HTRIdb; PMID 20610535]
- Binding partners, no direction known: CCHCR1 [HINT, HuRI; PMID 33961781]; EXOC2 [DIP, HINT, HuRI, IntAct, Lit-BM-17; PMID 19885391, 33961781, 32296183, 27173435]; EXOC4 [DIP, HINT, IntAct, Lit-BM-17, SPIKE; PMID 19885391, 33961781, 17043677, 31413325, 19889837, 27173435, 17145710]; GOLGA4 [HINT, IntAct, SPIKE; PMID 33961781, 17043677, 31413325, 17145710]; NUF2 [HINT, IntAct, SPIKE; PMID 33961781, 17043677, 31413325, 17145710]; NUP54 [HINT, HuRI, IntAct; PMID 33961781, 31413325, 32296183]; SNAPIN [HINT, IntAct; PMID 33961781, 23414517, 31413325]

Intercellular roles and location: intracellular, plasma membrane